Enzyme: pseudoephedrine dehydrogenase
EC 1.1.1.422
Class: Oxidoreductases > Acting on the CH-OH group of donors > With NAD+ or NADP+ as acceptor
Systematic name: (+)-(1S,2S)-pseudoephedrine:NAD+ 1-oxidoreductase
Also called: PseDH

## Reaction
* (+)-(1S,2S)-pseudoephedrine + NAD+ = (S)-2-(methylamino)-1-phenylpropan-1-one + NADH + H+

## Reactions in KEGG
* (+)-(1S,2S)-Pseudoephedrine + NAD+ <=> (S)-2-(Methylamino)-1-phenylpropan-1-one + NADH + H+ (R12522)

## Substrates
* (+)-(1S,2S)-pseudoephedrine; NAD+

## Products
* (S)-2-(methylamino)-1-phenylpropan-1-one; NADH; H+

## Comment
* The enzyme, characterized from the bacterium Arthrobacter sp. TS-15, acts on a broad range of different aryl-alkyl ketones, such as haloketones, ketoamines, diketones, and ketoesters. It accepts various types of aryl groups including phenyl-, pyridyl-, thienyl-, and furyl-rings, but the presence of an aromatic ring is essential for the activity. In addition, the presence of a functional group on the alkyl chain, such as an amine, a halogen, or a ketone, is also crucial. The enzyme exhibits a strict anti-Prelog enantioselectivity. When acting on diketones, it catalyses the reduction of only the keto group closest to the ring, with no further reduction to the diol. cf. EC 1.1.1.423, ephedrine dehydrogenase.

## History
* EC 1.1.1.422 created 2020

## References
* Shanati et al. Two enantiocomplementary ephedrine dehydrogenases from Arthrobacter sp. TS-15 with broad substrate specificity. ACS Catal 9:6202-6211 (2019)
* Shanati et al. Enzymes and methods for the stereoselective reduction of carbonyl compounds, oxidation and stereoselective reductive amination - for the enantioselective preparation of alcohol amine compounds. patent (2019)
* Shanati T and Ansorge-Schumacher MB. Biodegradation of Ephedrine Isomers by Arthrobacter sp. Strain TS-15: Discovery of Novel Ephedrine and Pseudoephedrine Dehydrogenases. Appl Environ Microbiol 86:e02487-19 (2020) PMID:31900306
